Data on one enzyme class from the literature (BRENDA) (part 2 of 2)
Reaction: acetyl-CoA + N-acetylneuraminate = CoA + N-acetyl-7-O(or 9-O)-acetylneuraminate

Specific activity:
- assay method; Bos taurus, Equus caballus [Schauer 1987]
- quantitative analysis of sialic acids formed in resection margins and colorectal carcinoma, overview; Homo sapiens [Shen 2004a]
- subcellular distribution; Bos taurus [Vandamme-Feldhaus 1998]
- substrate specificity, overview; Campylobacter jejuni [Houliston 2006]
- 0.0004 µmol/min/mg (purified recombinant enzyme, substrate monosialylated acceptor); Campylobacter jejuni [Houliston 2006]
- 0.0172 µmol/min/mg (purified recombinant enzyme, substrate trisialylated acceptor); Campylobacter jejuni [Houliston 2006]
- 0.0778 µmol/min/mg (purified recombinant enzyme, substrate disialylated acceptor); Campylobacter jejuni [Houliston 2006]

Function:
- homology modelling and topology of human enzyme CASD1 residues 83-290, using the crystal structure of an isoamyl acetate-hydrolysing esterase from Saccharomyces cerevisiae, PDB ID 3mil as template, and predicting a GDSL/SGNH-like alpha/beta-fold that forms the scaffold for a catalytic triad composed of S94, D270 and H273, with S94 as part of a conserved GDS sequence motif, overview. the catalyytic triad is formed by D270, H273, and S94; Homo sapiens [Baumann 2015]
- evolution (the N-terminal domain of CASD1 differs from the canonical GDSL/SGNH fold by lacking the conserved residues G and N, and is therefore grouped into pfam family PF13839, i.e. GDSL/SGNH-like acylesterase family found in Pmr5 and Cas1p. While the N-terminal luminal domain of CASD1 displays the characteristic fold of an esterase39, it does not appear to function as such, no esterase activity with synthetic acetylesterase substrate 4-nitrophenylacetate nor towards natural O-acetylated sialoglycoconjugates); Homo sapiens [Baumann 2015]
- physiological function (CASD1 is a sialate O-acetyltransferase that catalyzes the transfer of acetyl groups from acetyl-coenzyme A to CMP-activated sialic acid and formation of a covalent acetyl-enzyme intermediate and serves as key enzyme in the biosynthesis of 9-O-acetylated sialoglycans); Homo sapiens [Baumann 2015]

Expression:
- down-regulated (sialate-O-acetyltransferase activity decreases with clinical remission); Homo sapiens [Mandal 2008]
- up-regulated (in CD60b+ cells); Homo sapiens [Arming 2011]
- up-regulated (sialate-O-acetyltransferase activity increases at the diagnosis of leukemia, sharply increases again in relapsed patients); Homo sapiens [Mandal 2008]

Localisation:
- cytosol; Bos taurus [Schauer 1970b]
- cytosol (equally distributed between membrane and cytosolic fraction); Rattus norvegicus [Diaz 1989]
- cytosol (not); Homo sapiens [Shen 2002]
- Golgi apparatus; Homo sapiens [Shen 2004a, Barnard 2019]
- Golgi lumen; Homo sapiens [Shen 2004b]
- Golgi membrane (the enzyme is a multimembrane spanning protein with 13 transmembrane segments, the SGNH-like domain of CASD1 faces the Golgi lumen. The enzyme shows cytosolic and luminal orientation of its N- and C-terminus, respectively); Homo sapiens [Baumann 2015]
- Golgi vesicle; Homo sapiens, Bos taurus [Shen 2002, Vandamme-Feldhaus 1998, Mandal 2008]
- Golgi vesicle (7-O- and 9-O-acetylation); Rattus norvegicus [Butor 1993]
- Golgi vesicle (equally distributed between membrane and cytosolic fraction); Rattus norvegicus [Diaz 1989]
- Golgi vesicle (membrane integrity is required); Mus musculus, Homo sapiens, Rattus norvegicus, Bos taurus, Equus caballus [Tiralongo 2004]
- intracellular; Bos taurus [Schauer 1971]
- lysosomal membrane (7-O-acetylation); Rattus norvegicus [Butor 1993]
- membrane; Rattus norvegicus, Bos taurus, Cavia porcellus [Butor 1993, Lrhorfi 2007, Srinivasan 2008]
- microsome; Bos taurus, Equus caballus, Homo sapiens, Cavia porcellus, Rattus norvegicus [Corfield 1976, Shen 2002, Vandamme-Feldhaus 1998, Lrhorfi 2007, Mandal 2008, Srinivasan 2008]
- microsome (low activity); Bos taurus [Schauer 1970b]
- plasma membrane (9-O-acetylation); Rattus norvegicus [Butor 1993]

Source tissue:
- high expression of O-acetylated GD3 occurs in human basalioma and melanoma; Homo sapiens [Tiralongo 2004]
- acute lymphoblastic leukemia cell line; Homo sapiens [Mandal 2008]
- acute lymphoblastic leukemia cell line (ALL-cell line); Homo sapiens [Mandal 2008]
- basalioma cell; Homo sapiens [Tiralongo 2004]
- breast cancer cell; Homo sapiens [Tiralongo 2004]
- colon (mucosa); Homo sapiens [Shen 2002, Shen 2004a, Shen 2004b, Tiralongo 2004]
- colonic cancer cell (a reduction of O-acetylation is associated with the early stages of colorectal cancer); Homo sapiens [Shen 2004b]
- colorectal cancer cell; Homo sapiens [Tiralongo 2004]
- colorectal cancer cell (the relative level of O-acetylated sialic acids and of enzyme activity is decreased in the mucosa from colorectal carcinoma patients compared to the level healthy colon individuals); Homo sapiens [Shen 2004a]
- HAP-1 cell; Homo sapiens [Baumann 2015]
- leukemia cell line; Homo sapiens [Arming 2011]
- leukocyte; Homo sapiens [Arming 2011]
- liver; Rattus norvegicus, Cavia porcellus [Schauer 1987, Diaz 1989, Butor 1993, Tiralongo 2004, Srinivasan 2008]
- lymphoblast; Homo sapiens [Mandal 2008]
- lymphoblast (from bone marrow); Homo sapiens [Mandal 2008]
- lymphoblastic leukemia cell; Homo sapiens [Mandal 2008]
- melanoma cell; Homo sapiens [Shi 1998]
- melanoma cell (sialic acid O-acetylation levels in different samples, overview); Homo sapiens [Tiralongo 2004]
- melanoma cell line; Homo sapiens [Arming 2011]
- skin (sialic acid O-acetylation levels in different samples, overview); Homo sapiens [Tiralongo 2004]
- submandibular gland; Bos taurus, Equus caballus, Mus musculus [Schauer 1987, Corfield 1976, Schauer 1971, Vandamme-Feldhaus 1998, Lrhorfi 2007, Tiralongo 2004, Srinivasan 2008]
- submaxillary gland; Bos taurus [Schauer 1970a, Schauer 1970b]

Post-translational modification:
- glycoprotein (the soluble recombinant enzyme CASD1 expressed in Sf9 cells is N-glycosylated at the catalytic residue S94, the recombinant enzyme is therefore inactive); Homo sapiens [Baumann 2015]

Variants:
- CASD1 knockout abolishes Sia O-acetylation in HAP1 cells. Transfection with CASD1 cDNA, but not empty vector, results in successful complementation of the loss-of-function defect and restored 9-O-acetylation of Golgi-localized sialoglycotopes; Homo sapiens [Baumann 2015]
- a transgenic mouse where O-acetylated GD3 is absent, shows a disruption in organogenesis, suggesting a role for O-acetylated GD3 in cellular differentiation; Mus musculus [Tiralongo 2004]
- construction of an enzyme-deficient mutant strain DELTANeuD by allelic replacement mutagenesis, the mutant is functionally complemented by the enzyme from Escherichia coli K1, encoded by gene neuD, the mutant is also analyzed for complementation by the streptococcal K123A mutant, the NeuD-K123A plasmid restores sialic acid biosynthesis to the DELTANeuD mutant, but not the O-acetylation of Neu5Ac; Streptococcus sp. [Lewis 2006]
- C88F (naturally occuring polymorphism); Streptococcus sp. [Weiman 2009]
- F88C (single nucleotide polymorphism, associated with variant group B streptococcal O-acetylation phenotype, overview); Streptococcus sp. [Lewis 2006]
- K123A (single amino acid substitution in the active site ablates the O-acetyltransferase activity); Streptococcus sp. [Weiman 2009]
- K123A (site-directed mutagenesis, complementation of the COH1DELTANeuD mutant with the K123A mutant of NeuD restores sialylation but not O-acetylation); Streptococcus sp. [Lewis 2006]
- S94A (site-directed mutagenesis, inactive mutant); Homo sapiens [Baumann 2015]

Subunits:
- x * 115000, GFP-fusion protein, SDS-PAGE; Homo sapiens [Arming 2011]

Molecular weight:
- 115000 Da (x * 115000, GFP-fusion protein, SDS-PAGE); Homo sapiens [Arming 2011]
- 150000 Da (between 150000-160000 Da, determined by gel filtration); Bos taurus [Lrhorfi 2007]
- 150000-160000 Da (gel filtration); Bos taurus [Lrhorfi 2007]

pH optimum:
- 5.6; Cavia porcellus [Tiralongo 2004]
- 6.5; Bos taurus [Lrhorfi 2007]
- 6.5 (activity assay); Cavia porcellus, Rattus norvegicus, Bos taurus, Campylobacter jejuni [Srinivasan 2008]
- 6.5 (assay at); Rattus norvegicus, Bos taurus, Campylobacter jejuni, Homo sapiens [Diaz 1989, Vandamme-Feldhaus 1998, Houliston 2006, Srinivasan 2008, Baumann 2015]
- 6.5 (radiometric assay using endogenous substrate, CMP-Neu5Ac, ganglioside GD3 and 14C-AcCoA); Homo sapiens [Mandal 2008]
- 6.5 (solubilized enzyme); Bos taurus [Lrhorfi 2007]
- 6.6; Equus caballus [Tiralongo 2004]
- 7; Bos taurus, Homo sapiens, Rattus norvegicus [Corfield 1976, Shen 2002, Tiralongo 2004]
- 7 (assay at); Homo sapiens [Shen 2004a, Shen 2004b, Mandal 2008]
- 7 (radiometric assay using endogenous substrate, glycoproteins and 3H-AcCoA); Homo sapiens [Mandal 2008]
- 7.2 (ELISA); Homo sapiens [Mandal 2008]
- 7.5 (activity assay); Escherichia coli [Srinivasan 2008]
- 7.5 (assay at); Escherichia coli [Srinivasan 2008]
- 7.5 (membrane-bound enzyme); Bos taurus [Lrhorfi 2007]

Temperature optimum:
- 22 °C; Rattus norvegicus [Tiralongo 2004]
- 22 °C (assay at); Bos taurus [Vandamme-Feldhaus 1998]
- 25 °C (activity assay); Escherichia coli [Srinivasan 2008]
- 25 °C (assay at); Escherichia coli [Srinivasan 2008]
- 30 °C; Cavia porcellus [Tiralongo 2004]
- 37 °C; Bos taurus, Equus caballus, Homo sapiens [Corfield 1976, Shen 2002, Shen 2004b, Lrhorfi 2007, Tiralongo 2004]
- 37 °C (activity assay); Homo sapiens, Cavia porcellus, Rattus norvegicus, Bos taurus, Campylobacter jejuni [Mandal 2008, Srinivasan 2008]
- 37 °C (assay at); Rattus norvegicus, Bos taurus, Equus caballus, Homo sapiens, Campylobacter jejuni [Schauer 1987, Shen 2004a, Mandal 2008, Srinivasan 2008, Baumann 2015]

Thermal stability:
- the solubilised enzyme loses approximately 25% of its activity after 2 weeks at -20°C. It is also stable at 48°C for 8 h, but loses most of its activity at room temperature within a few hours; Bos taurus [Lrhorfi 2007]
- 22 °C (50% loss of activity after 20 min at room temperature); Bos taurus [Schauer 1970a]
- 37 °C (activity is very labile); Bos taurus [Schauer 1970a]
- 57 °C (30 min, 75% loss of activity); Homo sapiens [Mandal 2008]

Stability:
- activity is stable to the first cycle of freezing, cannot be refrozen after thawing; Bos taurus [Schauer 1970a]
- enzyme is labile and difficult to solubilize; Rattus norvegicus [Butor 1993]
- lyophilisation causes loss of 20-30% activity, storage in lyophilized stage leads to additional loss of 60% activity; Bos taurus [Corfield 1976]
- Neu5Ac or CMP-Neu5Ac are strongly required for stabilization of the solubilized enzyme during purification; Bos taurus [Lrhorfi 2007]

Storage:
- -20°C, partially purified solubilized enzyme, 2 weeks, loss of 25% activity; Bos taurus [Lrhorfi 2007]
- -70°C, prelabeled Golgi vesicles, 4 days; Rattus norvegicus [Diaz 1989]
- -80°C, partially purified solubilized and membrane-bound enzyme, stable for several months; Bos taurus [Lrhorfi 2007]
- -80°C, stable for several months; Bos taurus [Lrhorfi 2007]
- 0°C, 16 days, 55% loss of activity, membrane-bound enzyme; Bos taurus [Corfield 1976]
- 22°C, room temperature, partially purified solubilized enzyme, almost complete loss of activity within a few hours; Bos taurus [Lrhorfi 2007]
- 4°C, partially purified solubilized enzyme, 8 h, quite stable; Bos taurus [Lrhorfi 2007]
- frozen enzyme is stable for at least 6 months; Bos taurus [Corfield 1976]
- frozen Golgi vesicles are stable for 3-6 months; Rattus norvegicus [Diaz 1989]

Cloning:
- cloning of cDNAs from melanoma genetic library that induce 9-O-acetylation of sialic acids, expression in COS cells; Homo sapiens [Shi 1998]
- expressed in A-549, HEK-293, MDCK-NBL2, MDCK type I, and MDCK type II cells; Homo sapiens [Barnard 2019]
- expressed in COS-7 cells, GFP-fusion protein expressed in Sf9 cells; Homo sapiens [Arming 2011]
- expressed in Escherichia coli AD202 cells; Campylobacter jejuni [Yanguas-Casas 2019]
- gene neuD, DNA and amino acid sequence determination and analysis, phylogenetic analysis, homology modeling of NeuD; Streptococcus sp. [Lewis 2006]
- gene neuD, DNA and amino acid sequence determination and analysis, phylogenetic analysis, homology modeling of NeuD, functional complementation of an enzyme-deficient neuD-mutant Streptococcus sp. strain; Escherichia coli [Lewis 2006]
- orf11 gene, DNA and amino acid sequence determination and analysis, expression as soluble enzyme in Escherichia coli strain AD202; Campylobacter jejuni [Houliston 2006]
- recombinant expression of N-terminally V5-tagged and C-terminally Myc-tagged enzyme in the murine fibroblast cell line LM-TK-, the enzyme co-localizes with the Golgi marker alpha-mannosidase II, and cytosolic and luminal orientation of N- and C-terminus, respectively, recombinant expression of a soluble secreted form of CASD1, which encompasses the SGNH-like luminal domain and a C-terminal Myc-His6-tag, in Spodoptera frugiperda SF9 cells via baculovirus transfection; Homo sapiens [Baumann 2015]

Purification:
- affinity purified; Escherichia coli, Campylobacter jejuni [Srinivasan 2008]
- affinity-purified; Escherichia coli [Srinivasan 2008]
- native enzyme 53fold, partially, from microsomes by solubilization with the zwitterionic detergent CHAPS, i.e. 3-[(3-cholamidopropyl)dimethylammonio]-1-propane sulfonic acid, dialysis, anion exchange chromatography, and two steps of CoA affinity chromatography; Bos taurus [Lrhorfi 2007]
- recombinant enzyme from Escherichia coli strain AD202 by affinity chromatography; Campylobacter jejuni [Houliston 2006]
- using gel filtration, ion exchange chromatography, and affinity chromatography; Bos taurus [Lrhorfi 2007]

Application:
- analysis (methods for assaying the activity of sialate-O-acetyltransferases are presented); Cavia porcellus, Escherichia coli, Rattus norvegicus, Bos taurus, Campylobacter jejuni [Srinivasan 2008]
- analysis (the non-radioactive ELISA can quickly detect sialate-O-acetyltransferase, and thus, may become a suitable tool for acute lymphoblastic leukemia-monitoring in larger scale); Homo sapiens [Mandal 2008]
- medicine (high level of SOAT activity in lymphoblasts of childhood acute lymphoblastic leukaemia (ALL) is detected. SOAT in cell lysates or microsomal fractions of lymphoblasts of patients is up to 22fold higher than in healthy donors. SOAT activity increases at the diagnosis of leukaemia, decreases with clinical remission and sharply increases again in relapsed patients as determined by radiometric-assay. A newly developed non-radioactive ELISA can quickly detect SOAT, and serves as tool for ALL-monitoring in larger scale); Homo sapiens [Mandal 2008]

Enzyme: EC 2.3.1.45: N-acetylneuraminate 7-O(or 9-O)-acetyltransferase.
Names used:
- in early days of investigation of sialate O-acetyltransferase it was not possible to discriminate clearly between 7- or 9-O-acetylated sialic acids enzymatically formed on a micro scale in order to denominate the enzyme correctly, there also exists the possibility of the existence of more than one O-acetyltransferases incorporating acetyl-groups into different positions of the sialic acid side chain, in contrast a hypothesis is presented for the requirement of only one transferase specific for the 7-OH group, after insertion of the O-acetyl group at O-7 the ester residue may migrate to O-9 afterwards a second O-acetyl group can be transferred by the same enzyme to O-7, which may migrate to O-8 and open the way for linking a third acetyl group to O-7; Bos taurus [Schauer 1970a, Schauer 1970b]
- the enzyme belongs to the NodL-LacA-CysE family of O-acetyltransferase family; Campylobacter jejuni [Houliston 2006]
- 7(9)-OAT; Homo sapiens, Cavia porcellus, Mus musculus, Rattus norvegicus, Bos taurus, Equus caballus [Shen 2004b, Tiralongo 2004]
- CAS1 domain-containing protein 1; Homo sapiens [Cavdarli 2020]
- CASD1; Homo sapiens [Baumann 2015, Cavdarli 2020, Barnard 2019]
- group B streptococcal sialic acid O-acetyltransferase; Streptococcus sp., Escherichia coli [Lewis 2006]
- NeuD; Streptococcus sp., Escherichia coli [Lewis 2006]
- NeuD O-acetyltransferase; Streptococcus sp. [Weiman 2009]
- OAT; Homo sapiens [Shen 2004a]
- Sia O-acetyltransferase; Streptococcus sp., Escherichia coli [Lewis 2006]
- sialate O-acetyltransferase; Bos taurus, Campylobacter jejuni, Homo sapiens, Escherichia coli [Lrhorfi 2007, Houliston 2006, Mandal 2008, Srinivasan 2008, Baumann 2015, Barnard 2019]
- sialate-7(9)-O-acetyltransferase; Homo sapiens, Cavia porcellus, Mus musculus, Rattus norvegicus, Bos taurus, Equus caballus [Shen 2002, Shen 2004a, Shen 2004b, Tiralongo 2004]
- sialate-O-acetyl transferase; Homo sapiens [Arming 2011]
- sialate-O-acetyltransferase; Homo sapiens, Bos taurus, Cavia porcellus, Escherichia coli, Rattus norvegicus, Campylobacter jejuni [Shen 2004a, Lrhorfi 2007, Mandal 2008, Srinivasan 2008, Yanguas-Casas 2019]
- sialyl-O-acetyltransferase; Homo sapiens [Cavdarli 2020]
- SOAT; Campylobacter jejuni, Homo sapiens, Cavia porcellus, Escherichia coli, Rattus norvegicus, Bos taurus [Houliston 2006, Mandal 2008, Srinivasan 2008, Cavdarli 2020, Yanguas-Casas 2019]

References:
[Schauer 1987] Schauer, R. Sialic acids: metabolism of O-acetyl groups (1987), Methods Enzymol., 138, 611-626.
[Schauer 1970a] Schauer, R. Biosynthesis of N-acetyl-O-acetylneuraminic acids. I. Incorporation of (14C) acetate into sections of the submaxillary salivary gland of ox and horse (1970), Hoppe-Seyler's Z. Physiol. Chem., 351, 595-602.
[Schauer 1970b] Schauer, R. Biosynthesis of N-acetyl-O-acetylneuraminic acids. II. Substrate and intracellular localization of bovine acetyl-coenzyme A: N-acetylneuraminate-7- and 8-O-acetyltransferase (1970), Hoppe-Seyler's Z. Physiol. Chem., 351, 749-758.
[Diaz 1989] Diaz, S.; Higa, H.H.; Varki, A. Glycoprotein sialate 7(9)-O-acetyltransferase from rat liver Golgi vesicles (1989), Methods Enzymol., 179, 416-422.
[Corfield 1976] Corfield, A.P.; Ferreira do Amarral, C.; Wember, M.; Schauer, R. The metabolism of O-acyl-N-acylneuraminic acids. Biosynthesis of O-acylated sialic acids in bovine and equine submandibular glands (1976), Eur. J. Biochem., 68, 597-610.
[Schauer 1971] Schauer, R.M.; Wember, M. Hydroxylation and O-acetylation of N-acetylneuraminic acid bound to glycoproteins of isolated subcellular membranes from porcine and bovine submaxillary glands (1971), Hoppe-Seyler's Z. Physiol. Chem., 352, 1282-1290.
[Shi 1998] Shi, W.X.; Chammas, R.; Varki, A. Induction of sialic acid 9-O-acetylation by diverse gene products: implications for the expression cloning of sialic acid O-acetyltransferases (1998), Glycobiology, 8, 199-205.
[Shen 2002] Shen, Y.; Tiralongo, J.; Iwersen, M.; Sipos, B.; Kalthoff, H.; Schauer, R. Characterization of the sialate-7(9)-O-acetyltransferase from the microsomes of human colonic mucosa (2002), Biol. Chem., 383, 307-317.
[Butor 1993] Butor, C.; Diaz, S.; Varki, A. High level O-acetylation of sialic acids on N-linked oligosaccharides of rat liver membranes. Differential subcellular distribution of 7- and 9-O-acetyl groups and of enzymes involved in their regulation (1993), J. Biol. Chem., 268, 10197-10206.
[Vandamme-Feldhaus 1998] Vandamme-Feldhaus, V.; Schauer, R. Characterization of the enzymic 7-O-acetylation of sialic acids and evidence for enzymic O-acetyl migration from C-7 to C-9 in bovine submandibular gland (1998), J. Biochem., 124, 111-121.
[Shen 2004a] Shen, Y.; Kohla, G.; Lrhorfi, A.L.; Sipos, B.; Kalthoff, H.; Gerwig, G.J.; Kamerling, J.P.; Schauer, R.; Tiralongo, J. O-acetylation and de-O-acetylation of sialic acids in human colorectal carcinoma (2004), Eur. J. Biochem., 271, 281-290.
[Shen 2004b] Shen, Y.; Tiralongo, J.; Kohla, G.; Schauer, R. Regulation of sialic acid O-acetylation in human colon mucosa (2004), Biol. Chem., 385, 145-152.
[Lrhorfi 2007] Lrhorfi, L.A.; Srinivasan, G.V.; Schauer, R. Properties and partial purification of sialate-O-acetyltransferase from bovine submandibular glands (2007), Biol. Chem., 388, 297-306.
[Lewis 2006] Lewis, A.L.; Hensler, M.E.; Varki, A.; Nizet, V. The group B streptococcal sialic acid O-acetyltransferase is encoded by neuD, a conserved component of bacterial sialic acid biosynthetic gene clusters (2006), J. Biol. Chem., 281, 11186-11192.
[Houliston 2006] Houliston, R.S.; Endtz, H.P.; Yuki, N.; Li, J.; Jarrell, H.C.; Koga, M.; van Belkum, A.; Karwaski, M.F.; Wakarchuk, W.W.; Gilbert, M. Identification of a sialate O-acetyltransferase from Campylobacter jejuni: demonstration of direct transfer to the C-9 position of terminal alpha-2,8-linked sialic acid (2006), J. Biol. Chem., 281, 11480-11486.
[Tiralongo 2004] Tiralongo, J.; Schauer, R. The enigma of enzymatic sialic acid O-acetylation (2004), Trends Glycosci. Glycotechnol., 16, 1-15.
[Mandal 2008] Mandal, C.; Srinivasan, G.V.; Chowdhury, S.; Chandra, S.; Mandal, C.; Schauer, R.; Mandal, C. High level of sialate-O-acetyltransferase activity in lymphoblasts of childhood acute lymphoblastic leukaemia (ALL): enzyme characterization and correlation with disease status (2008), Glycoconj. J., 26, 57-73.
[Srinivasan 2008] Srinivasan, G.V.; Schauer, R. Assays of sialate-O-acetyltransferases and sialate-O-acetylesterases (2008), Glycoconj. J., 26, 935-944.
[Weiman 2009] Weiman, S.; Dahesh, S.; Carlin, A.F.; Varki, A.; Nizet, V.; Lewis, A.L. Genetic and biochemical modulation of sialic acid O-acetylation on group B Streptococcus: phenotypic and functional impact (2009), Glycobiology, 19, 1204-1213.
[Arming 2011] Arming, S.; Wipfler, D.; Mayr, J.; Merling, A.; Vilas, U.; Schauer, R.; Schwartz-Albiez, R.; Vlasak, R. The human Cas1 protein: a sialic acid-specific O-acetyltransferase? (2011), Glycobiology, 21, 553-564.
[Baumann 2015] Baumann, A.M.; Bakkers, M.J.; Buettner, F.F.; Hartmann, M.; Grove, M.; Langereis, M.A.; de Groot, R.J.; Muehlenhoff, M. 9-O-Acetylation of sialic acids is catalysed by CASD1 via a covalent acetyl-enzyme intermediate (2015), Nature Commun., 6, 7673.
[Cavdarli 2020] Cavdarli, S.; Delannoy, P.; Groux-Degroote, S. O-acetylated gangliosides as targets for cancer immunotherapy (2020), Cells, 9, 741 .
[Barnard 2019] Barnard, K.N.; Wasik, B.R.; LaClair, J.R.; Buchholz, D.W.; Weichert, W.S.; Alford-Lawrence, B.K.; Aguilar, H.C.; Parrish, C.R. Expression of 9-O- and 7,9-O-acetyl modified sialic acid in cells and their effects on influenza viruses (2019), mBio, 10, e02490-19 .
[Yanguas-Casas 2019] Yanguas-Casas, N.; Ojalvo-Sanz, A.C.; Martinez-Vazquez, A.; Goneau, M.F.; Gilbert, M.; Nieto-Sampedro, M.; Romero-Ramirez, L. Neurostatin and other O-acetylated gangliosides show anti-neuroinflammatory activity involving the NFkappaB pathway (2019), Toxicol. Appl. Pharmacol., 377, 114627 .